# hypoxia-inducible factor 3 alpha
KEGG ortholog K09096
Symbol: HIF3A

## Functional classification
  KEGG Orthology (KO) > Brite Hierarchies > Protein families: genetic information processing > Transcription factors
  Transcription factors > Eukaryotic type > Basic helix-loop-helix (bHLH) > Factors with PAS domain

## Genes in model organisms
  Homo sapiens (human): HIF3A
  Mus musculus (house mouse): Hif3a
  Rattus norvegicus (rat): Hif3a

## References
  Hara S et al. Expression and characterization of hypoxia-inducible factor (HIF)-3alpha in human kidney: suppression of HIF-mediated gene expression by HIF-3alpha. Biochem Biophys Res Commun 287:808-13 (2001) doi:10.1006/bbrc.2001.5659
